MNXR153877: Glucuronidation of S-2-hydroxy ibuprofen

Reaction: 2-hydroxy-S-ibuprofen (MNXM1091703) + UDP-alpha-D-glucuronate (MNXM1104890) = 2-hydroxy S-ibuprofen-glucuronide (MNXM1091704) + UDP (MNXM1102128)
Not balanced or not checked.

The same reaction in each source database:
- BiGG 2HIBUP_SGLUhep (Glucuronidation of S-2-hydroxy ibuprofen): UDP C9H11N2O12P2 + 2-hydroxy S-ibuprofen-glucuronide = UDP-D-glucuronate + 2-hydroxy-S-ibuprofen
